mab21l2 (ZFIN:ZDB-GENE-011101-3)
Organism: Danio rerio
Type: Gene Ontology causal activity model

Annotated activities:
- mab21l2 acts causally upstream of or within lens morphogenesis in camera-type eye [PMID 31037784]
- mab21l2 acts causally upstream of or within closure of optic fissure [PMID 31037784]
- mab21l2 acts causally upstream of or within lens development in camera-type eye [PMID 25719200]
- mab21l2 acts causally upstream of or within cornea development in camera-type eye [PMID 31037784]
- mab21l2 acts causally upstream of or within eye development [PMID 15183718]
- mab21l2 acts causally upstream of or within camera-type eye development [PMID 25719200]
- mab21l2 acts causally upstream of or within retina development in camera-type eye [PMID 25719200]
- mab21l2 acts causally upstream of or within embryonic eye morphogenesis [PMID 17937808]
- mab21l2 acts causally upstream of or within embryonic cranial skeleton morphogenesis [PMID 25719200]